Reaction: beta-D-ribofuranose = beta-D-ribopyranose
Mass and charge balanced.

The same reaction in each source database:
- KEGG: beta-D-Ribopyranose <=> beta-D-Ribofuranose
- MetaCyc: beta-D-ribopyranose <=> beta-D-ribofuranose
- Rhea: beta-D-ribopyranose = beta-D-ribofuranose
- ModelSEED: Ribose = beta-D-Ribofuranose

Names: D-ribose pyranase; R08247; ribose pyranase
EC numbers: 5.-.-.-; 5.4.99.-; 5.4.99.62 (D-ribose pyranase)
Source identifiers: KEGG R08247, MetaCyc RXN0-5304, Rhea 25432, ModelSEED rxn11775
MetaNetX MNXR150194
